Organism: Staphylococcus aureus (strain Newman)

Sub-pathway: L-leucine from 3-methyl-2-oxobutanoate
Step 1 of 4: 2-isopropylmalate synthase, gene leuA (NWMN_1963), UniProt A6QIQ3, EC 2.3.3.13
  3-methyl-2-oxobutanoate + acetyl-CoA + H2O = (2S)-2-isopropylmalate + CoA + H(+) [RHEA:21524]
  Cofactors: Mn(2+)
  Location: Cytoplasm
  Evidence for the pathway: by sequence model
Step 2 of 4: 3-isopropylmalate dehydratase large subunit, gene leuC (NWMN_1965), UniProt A6QIQ5, EC 4.2.1.33
  (2R,3S)-3-isopropylmalate = (2S)-2-isopropylmalate [RHEA:32287]
  Cofactors: [4Fe-4S] cluster
  Function: Catalyzes the isomerization between 2-isopropylmalate and 3-isopropylmalate, via the formation of 2-isopropylmaleate.
  Evidence for the pathway: by sequence model
Step 2 of 4: 3-isopropylmalate dehydratase small subunit, gene leuD (NWMN_1966), UniProt A6QIQ6, EC 4.2.1.33
  (2R,3S)-3-isopropylmalate = (2S)-2-isopropylmalate [RHEA:32287]
  Function: Catalyzes the isomerization between 2-isopropylmalate and 3-isopropylmalate, via the formation of 2-isopropylmaleate.
  Evidence for the pathway: by sequence model

Pathway: L-leucine biosynthesis (amino-acid biosynthesis) in Staphylococcus aureus (strain Newman).
